# Tilsotolimod (USAN/INN)
KEGG drug D11504

[Properties]
Formula: C223H284N74O115P22S22
Exact mass: 7222.6733
Mol weight: 7227.97
Type: Antisense oligonucleotide

[Efficacy]
Antineoplastic, Toll-like receptor agonist

[Targets]
TLR9 (CD289)

[Pathways of the targets]
Toll-like receptor signaling pathway (hsa04620)

[Classification]
Target-based classification of drugs > Cytokines and receptors > Pattern recognition receptors > Toll-like receptors > TLR9 (CD289)

[Comment]
Oligonucleotide
Chemical structure group: DG03024

[Cross-references]
CAS: 1948266-37-2
PubChem: 384585480
